IMPDH2
Organism: Homo sapiens

Complexes listed under this subunit:
1. IMPDH2 x2 [PDB; PDB:8g8f, PDB:6u8n, PDB:8foz, PDB:6u8s, PDB:6i0m, PDB:6u8e, PDB:6ua4, PDB:1nfb]